Norepinephrine
KEGG drug group DG00212

[Class]
  Cardiovascular agent
  DG01703  Cardiotonic
  DG01699  Catecholamine cardiotonic
  DG01456  Adrenergic receptor agonist
  DG01951  Catecholamine adrenergic receptor agonist
  Metabolizing enzyme substrate
  DG01592  COMT substrate
  DG02917  MAO substrate

[Members]
  D00076  Noradrenaline (JP19); Norepinephrine (INN)  <JP>
  D05206  Norepinephrine bitartrate (USP)  <US>
  D08284  Norepinephrine hydrochoride
  D09794  Norepinephrine hydrochloride (JAN)

[Comment]
  ATC code: C01CA03
